HERPUD2-AS1 (Homo sapiens): relations recorded in Comparative Toxicogenomics Database

HERPUD2-AS1 is affected by bisphenol A [PMID 33670352].